Benzoyl-CoA degradation in Desulfococcus multivorans

Class: Aromatic compound metabolism

Member: Glutaryl-CoA dehydrogenase, gene Acd, UniProt C3UVB0, EC 1.3.99.32
  glutaryl-CoA + A = (2E)-glutaconyl-CoA + AH2 [RHEA:47420] PMID:19395484
  Cofactors: FAD
  Regulation: Inhibited by glutaconyl-CoA.
  Evidence for the pathway: experimental (PMID:19395484)
